Relations of Homo sapiens HTT in PhosphoSitePlus, through Pathway Commons

HTT has its phosphorylation controlled by AKT1 [PMID 12062094, 14725621, 15843398, 16452687, 16782707, 16964243 and 28 more]; CDK5 [PMID 15911879, 16782707, 16964243, 17611284, 18088087, 18669648 and 33 more]; CSNK2A1 [PMID 19710014, 20064390, 21623356, 23297360, 24334607, 24505464 and 11 more]; IKBKB [PMID 19710014, 20064390, 21623356, 23297360, 24334607, 24505464 and 15 more]; IKBKE [PMID 19710014, 20064390, 21623356, 23297360, 24334607, 24505464 and 11 more]; MAP4K2 [PMID 19710014, 25464275, 25799558, 26106822, 28334491, 29162692 and 7 more]; MAP4K4 [PMID 19710014, 20064390, 21623356, 23297360, 24334607, 24505464 and 15 more]; PRKACA [PMID 25799558, 32668197, 35908190]; SGK1 [PMID 12062094, 14725621, 15843398, 16452687, 16782707, 16964243 and 28 more]; TBK1 [PMID 19710014, 20064390, 21623356, 23297360, 24334607, 24505464 and 11 more]; TNIK [PMID 19710014, 20064390, 21623356, 23297360, 24334607, 24505464 and 15 more].